MNXR172517: D-2-hydroxyacid dehydrogenase (NADP(+))

Reaction: (2R)-hydroxy-3-methylpentanoate + NADP(+) = 3-methyl-2-oxopentanoate + H(+) + NADPH
Mass and charge balanced.
EC numbers: 1.1.1.272 (D-2-hydroxyacid dehydrogenase (NADP(+)))

The same reaction in each source database:
- SABIO-RK 14682: H+ + NADPH + 3-Methyl-2-oxopentanoate = NADP+ + D-2-Hydroxy-3-methylpentanoate
